Organism: Homo sapiens
Source: ComPPI, location

Members (8895):
1. GABRG2, GABRG3, GABRR1, GABRR2, GAD2, GAK, GAL, GAL3ST1, GAL3ST2, GAL3ST4, GALK1, GALNT1, GALNT10, GALNT11, GALNT12, GALNT13, GALNT14, GALNT15, GALNT16, GALNT18, GALNT2, GALNT3, GALNT4, GALNT5, GALNT6, GALNT7, GALNT8, GALNT9, GALNTL5, GALP, GALR1, GALR2, GANAB, GAP43, GAPDH, GAPVD1, GAREM2, GARIN2, GARIN3, GAS1, GAS2, GAS6, GASK1B, GAST, GATM, GBA1, GBA2, GBF1, GBP1, GBP2
2. GBP3, GBP5, GBP7, GC, GCA, GCC1, GCC2, GCG, GCGR, GCHFR, GCN1, GCNT1, GCNT2, GCNT3, GCSAM, GDAP1, GDE1, GDF10, GDF11, GDF15, GDF2, GDF3, GDF5, GDF6, GDF9, GDI2, GDNF, GDPD1, GDPD2, GDPD3, GDPD5, GEM, GEMIN4, GEMIN5, GET1, GFOD2, GFRA1, GFRA2, GFRA3, GFRA4, GGA1, GGA2, GGA3, GGCX, GGH, GGN, GGT1, GGT5, GGT6, GGT7
3. GH1, GH2, GHDC, GHITM, GHR, GHRH, GHRHR, GHRL, GHSR, GIGYF2, GIMAP1, GIMAP2, GIMAP5, GINM1, GIP, GIPC1, GIPR, GIT1, GJA1, GJA3, GJA4, GJA5, GJA8, GJA9, GJB1, GJB2, GJB3, GJB4, GJB5, GJB6, GJB7, GJC1, GJC2, GJC3, GJD3, GJD4, GK, GK2, GKN1, GKN2, GLA, GLCE, GLE1, GLG1, GLI2, GLI4, GLIPR1, GLIPR1L2, GLIPR2, GLMP
4. GLP1R, GLP2R, GLRA1, GLRA2, GLRA3, GLRB, GLT8D1, GLT8D2, GLTP, GML, GNA11, GNA12, GNA13, GNAI1, GNAI2, GNAI3, GNAO1, GNAQ, GNAS, GNAT1, GNAZ, GNB1, GNB2, GNB5, GNG10, GNG11, GNG12, GNG13, GNG2, GNG3, GNG4, GNG5, GNG7, GNG8, GNGT1, GNGT2, GNL2, GNL3, GNL3L, GNLY, GNPAT, GNPNAT1, GNPTAB, GNRH1, GNRH2, GNRHR, GOLGA1, GOLGA2, GOLGA3, GOLGA4
5. GOLGA5, GOLGA7, GOLGA7B, GOLGA8A, GOLGA8B, GOLGB1, GOLIM4, GOLM1, GOLM2, GOLPH3, GOLPH3L, GOLT1A, GOLT1B, GOPC, GORASP1, GORASP2, GOSR1, GOSR2, GOT2, GP1BA, GP1BB, GP2, GP5, GP6, GP9, GPA33, GPAA1, GPAM, GPAT3, GPAT4, GPC1, GPC3, GPC4, GPC5, GPC6, GPCPD1, GPHA2, GPHB5, GPHN, GPI, GPIHBP1, GPLD1, GPM6A, GPM6B, GPNMB, GPR101, GPR107, GPR108, GPR119, GPR12
6. GPR135, GPR137, GPR137B, GPR137C, GPR141, GPR142, GPR143, GPR149, GPR15, GPR151, GPR152, GPR155, GPR156, GPR158, GPR161, GPR17, GPR18, GPR180, GPR183, GPR20, GPR21, GPR25, GPR26, GPR3, GPR35, GPR37, GPR37L1, GPR39, GPR42, GPR45, GPR50, GPR52, GPR55, GPR6, GPR61, GPR63, GPR78, GPR84, GPR87, GPR89A, GPR89B, GPRASP2, GPRC5A, GPRC5B, GPRC5C, GPRC5D, GPRIN1, GPSM1, GPSM2, GPX3
7. GPX8, GRAMD1A, GRAMD1B, GRAMD1C, GRAMD2A, GRAMD4, GRB14, GRB2, GRB7, GREB1, GREB1L, GREM1, GREM2, GRHL2, GRIA1, GRIA2, GRIA3, GRIA4, GRID1, GRID2, GRID2IP, GRIK1, GRIK2, GRIK3, GRIK4, GRIK5, GRIN1, GRIN2A, GRIN2B, GRIN2C, GRIN2D, GRIN3A, GRIN3B, GRINA, GRIP1, GRIP2, GRIPAP1, GRK1, GRK2, GRK5, GRK6, GRK7, GRM1, GRM2, GRM3, GRM4, GRM5, GRM6, GRM7, GRM8
8. GRN, GRP, GRPR, GSDMA, GSDMB, GSDMD, GSDME, GSG1, GSG1L, GSK3B, GSN, GSTK1, GSTM1, GSTM2, GSTM3, GSTM4, GSTM5, GTF2I, GTF3C1, GTPBP1, GTPBP4, GTSE1, GUCA1A, GUCA1B, GUCA2A, GUCA2B, GUCY2C, GUCY2D, GUCY2F, GUF1, GUSB, GXYLT1, GXYLT2, GYG1, GYPA, GYPB, GYPC, GYS1, GZMA, GZMB, GZMH, GZMK, GZMM, H2BC11, H2BC12, H2BC12L, H2BC21, H2BC7, H2BW1, H3BLT4
9. H3BNW8, H3BQ19, H3BQ24, H3BRE9, H3BRL8, H3BVI4, H3C11, H3C15, H4C4, H6SG15, H6VQ59, H7BXY6, H7BXZ6, H9EC08, H9KVD2, H9U1J4, HABP2, HACD1, HACD2, HACD3, HACD4, HACE1, HADHA, HADHB, HAMP, HAPLN1, HAPLN2, HAPLN3, HAS1, HAS2, HAS3, HAUS3, HAVCR1, HAVCR2, HAX1, HBA2, HBB, HBEGF, HBS1L, HCAR1, HCCS, HCFC1, HCK, HCLS1, HCN1, HCN2, HCN3, HCN4, HCRT, HCRTR1
10. HCRTR2, HCST, HDGF, HEATR1, HEATR5B, HECA, HECTD4, HEG1, HELZ, HELZ2, HEPACAM, HEPACAM2, HEPH, HEPHL1, HERC1, HERC2, HERPUD1, HERPUD2, HEXA, HEXB, HEXIM2, HFE, HGF, HGFAC, HGS, HHAT, HHATL, HHIP, HHLA2, HID1, HIDE1, HIGD1A, HIGD1B, HIGD1C, HIGD2A, HIGD2B, HILPDA, HIP1, HIP1R, HJV, HK1, HK2, HLA-A, HLA-B, HLA-C, HLA-DMA, HLA-DMB, HLA-DOA, HLA-DOB, HLA-DPA1
11. HLA-DPB1, HLA-DQA1, HLA-DQA2, HLA-DQB1, HLA-DQB2, HLA-DRA, HLA-DRB1, HLA-DRB3, HLA-DRB4, HLA-DRB5, HLA-E, HLA-F, HLA-G, HLA-H, HLTF, HM13, HMCN1, HMGB1, HMGB2, HMGCLL1, HMGCR, HMGN2, HMMR, HMOX1, HMOX2, HNRNPA1, HNRNPA2B1, HNRNPC, HNRNPF, HNRNPH1, HNRNPH2, HNRNPK, HNRNPL, HNRNPLL, HNRNPM, HNRNPU, HNRNPUL2, HOMER1, HOMER2, HOMER3, HP, HPCA, HPCAL1, HPF1, HPN, HPR, HPS4, HPS6, HPSE, HPX
12. HRAS, HRG, HRH1, HRH2, HRH3, HRH4, HRK, HS2ST1, HS3ST2, HS3ST3A1, HS3ST3B1, HS6ST1, HS6ST2, HSD11B1, HSD17B12, HSD17B2, HSD17B4, HSD17B6, HSD17B7, HSD3B1, HSD3B2, HSD3B7, HSDL2, HSP90AA1, HSP90AB1, HSP90B1, HSPA14, HSPA2, HSPA5, HSPA8, HSPA9, HSPB1, HSPB6, HSPD1, HSPE1, HSPG2, HTATIP2, HTN1, HTN3, HTR1A, HTR1B, HTR1D, HTR1E, HTR1F, HTR2A, HTR2B, HTR2C, HTR3A, HTR3B, HTR3C
13. HTR3D, HTR3E, HTR4, HTR6, HTR7, HTRA1, HTRA2, HTRA3, HTRA4, HUWE1, HVCN1, HYAL1, HYAL2, HYAL3, HYCC1, HYCC2, HYOU1, I3L2J8, IAPP, IARS1, IBTK, ICA1, ICAM1, ICAM2, ICAM3, ICAM4, ICAM5, ICMT, ICOS, ICOSLG, IDE, IER3, IER3IP1, IFI16, IFI27, IFI27L2, IFI6, IFIT5, IFITM1, IFITM2, IFITM3, IFNA10, IFNA13, IFNA14, IFNA16, IFNA17, IFNA2, IFNA21, IFNA4, IFNA5
14. IFNA6, IFNA7, IFNA8, IFNAR1, IFNAR2, IFNB1, IFNE, IFNG, IFNGR1, IFNGR2, IFNL1, IFNL2, IFNL3, IFNLR1, IFNW1, IFT122, IGDCC3, IGDCC4, IGF1, IGF1R, IGF2, IGF2R, IGFALS, IGFBP1, IGFBP2, IGFBP3, IGFBP4, IGFBP5, IGFBP6, IGFBP7, IGFL1, IGFL2, IGFL3, IGFLR1, IGHA1, IGHA2, IGHD, IGHE, IGHG1, IGHG2, IGHG3, IGHG4, IGHM, IGHMBP2, IGHV3-23, IGHV3-33, IGHV3-7, IGKC, IGKV1-5, IGKV2-29
15. IGKV2D-28, IGKV2D-40, IGKV3-20, IGLC1, IGLC2, IGLC3, IGLL1, IGLL5, IGLV1-47, IGLV2-11, IGLV2-8, IGLV3-21, IGSF1, IGSF10, IGSF21, IGSF3, IGSF5, IGSF6, IGSF8, IGSF9, IGSF9B, IHH, IKBIP, IKBKB, IL10, IL10RA, IL10RB, IL11, IL11RA, IL12A, IL12B, IL12RB1, IL12RB2, IL13, IL13RA1, IL13RA2, IL15, IL15RA, IL16, IL17A, IL17B, IL17F, IL17RA, IL17RB, IL17RC, IL17RD, IL17RE, IL18, IL18BP, IL18R1
16. IL18RAP, IL19, IL1A, IL1B, IL1F10, IL1R1, IL1R2, IL1RAP, IL1RAPL1, IL1RAPL2, IL1RL1, IL1RL2, IL1RN, IL2, IL20, IL20RA, IL20RB, IL21, IL21R, IL22, IL22RA1, IL22RA2, IL23A, IL23R, IL24, IL25, IL26, IL27, IL27RA, IL2RA, IL2RB, IL2RG, IL3, IL31RA, IL32, IL34, IL36A, IL36B, IL36G, IL36RN, IL37, IL3RA, IL4, IL4I1, IL4R, IL5, IL5RA, IL6, IL6R, IL6ST
17. IL7, IL7R, IL9, IL9R, ILDR1, ILDR2, ILF2, ILF3, ILK, ILVBL, IMMP1L, IMMP2L, IMMT, IMPDH2, IMPG1, INHA, INHBA, INHBB, INHBC, INHBE, INPP5A, INPP5B, INPP5D, INPP5E, INPP5F, INPP5K, INPPL1, INS, INS-IGF2, INSIG1, INSIG2, INSL3, INSL5, INSL6, INSR, INSRR, INTS1, INTS12, INTS14, INTS2, INTS5, INTS6L, INVS, IPCEF1, IPO4, IPO5, IPO7, IPO9, IQCB1, IQCE
18. IQCN, IQGAP1, IQSEC1, IRAG1, IRAG2, IRF2BPL, IRF4, IRGC, IRGM, IRS4, ISG15, ISLR, ISLR2, ISM2, ITCH, ITFG1, ITFG2, ITGA1, ITGA10, ITGA11, ITGA2, ITGA2B, ITGA3, ITGA4, ITGA5, ITGA6, ITGA7, ITGA8, ITGA9, ITGAD, ITGAE, ITGAL, ITGAM, ITGAV, ITGAX, ITGB1, ITGB1BP1, ITGB2, ITGB3, ITGB3BP, ITGB4, ITGB5, ITGB6, ITGB7, ITGB8, ITIH1, ITIH2, ITIH3, ITIH4, ITIH5
19. ITIH6, ITLN1, ITLN2, ITM2A, ITM2B, ITM2C, ITPKB, ITPR1, ITPR2, ITPR3, ITPRID2, ITPRIP, ITPRIPL1, ITPRIPL2, ITSN1, IWS1, IYD, IZUMO1, IZUMO1R, IZUMO2, J3KNC5, J3KNG2, J3KNH0, J3KPQ0, J3QKX5, J3QL63, J3QLU9, JAG1, JAG2, JAGN1, JAK1, JAK2, JAK3, JAKMIP1, JAM2, JAM3, JAML, JCHAIN, JKAMP, JOSD1, JPH1, JPH2, JPH3, JPH4, JRKL, JSRP1, JTB, JUP, K4DIA1, K7EJC8
20. K7EJQ7, K7EQG9, KANK1, KANSL3, KARS1, KASH5, KATNB1, KCNA1, KCNA10, KCNA2, KCNA3, KCNA4, KCNA5, KCNA6, KCNAB1, KCNAB2, KCNB1, KCNB2, KCNC1, KCNC2, KCNC3, KCNC4, KCND1, KCND2, KCND3, KCNE1, KCNE2, KCNE3, KCNE4, KCNE5, KCNF1, KCNG1, KCNG2, KCNG3, KCNG4, KCNH1, KCNH2, KCNH5, KCNH6, KCNH7, KCNH8, KCNIP1, KCNIP2, KCNIP3, KCNIP4, KCNJ1, KCNJ10, KCNJ11, KCNJ12, KCNJ15
21. KCNJ16, KCNJ18, KCNJ2, KCNJ3, KCNJ4, KCNJ5, KCNJ6, KCNJ8, KCNJ9, KCNK1, KCNK10, KCNK12, KCNK13, KCNK15, KCNK16, KCNK17, KCNK18, KCNK3, KCNK4, KCNK5, KCNK9, KCNMA1, KCNMB1, KCNMB2, KCNMB4, KCNN1, KCNN2, KCNN3, KCNN4, KCNQ1, KCNQ2, KCNQ3, KCNQ4, KCNQ5, KCNS2, KCNS3, KCNT2, KCNV1, KCNV2, KCT2, KCTD12, KCTD16, KCTD3, KCTD7, KCTD8, KCTD9, KDELR1, KDELR2, KDELR3, KDM3A
22. KDR, KDSR, KEL, KERA, KHDRBS1, KHNYN, KHSRP, KIAA0319, KIAA0319L, KIAA0586, KIAA1143, KIAA1549, KIAA1549L, KIAA2013, KICS2, KIDINS220, KIF11, KIF13A, KIF14, KIF15, KIF16B, KIF18A, KIF20A, KIF2A, KIF2B, KIF2C, KIF3B, KIF4A, KIF4B, KIF5A, KIF5B, KIFC1, KIFC3, KIR2DL1, KIR2DL2, KIR2DL3, KIR2DL4, KIR2DL5A, KIR2DL5B, KIR2DS1, KIR2DS2, KIR2DS3, KIR2DS4, KIR2DS5, KIR3DL1, KIR3DL2, KIR3DL3, KIR3DS1, KIRREL1, KIRREL2
23. KIRREL3, KISS1, KISS1R, KIT, KITLG, KL, KLB, KLC1, KLC2, KLHL14, KLHL17, KLHL22, KLHL41, KLK1, KLK10, KLK11, KLK13, KLK15, KLK2, KLK3, KLK4, KLK5, KLK6, KLK7, KLK8, KLK9, KLKB1, KLRB1, KLRC1, KLRC2, KLRC3, KLRC4, KLRD1, KLRF1, KLRF2, KLRG1, KLRG2, KLRK1, KMO, KMT2E, KNG1, KPLCE, KPNA2, KPNA6, KPNB1, KPTN, KRAS, KREMEN1, KRIT1, KRR1
24. KRT1, KRT10, KRT10-AS1, KRT2, KRT31, KRT32, KRT33B, KRT39, KRT5, KRT6A, KRT86, KRT9, KRTAP1-1, KRTAP1-5, KRTAP10-1, KRTAP10-10, KRTAP10-11, KRTAP10-4, KRTAP10-5, KRTAP10-6, KRTAP10-7, KRTAP10-8, KRTAP11-1, KRTAP12-1, KRTAP12-2, KRTAP12-3, KRTAP13-1, KRTAP13-4, KRTAP15-1, KRTAP17-1, KRTAP19-1, KRTAP19-2, KRTAP19-6, KRTAP2-3, KRTAP2-4, KRTAP21-2, KRTAP3-1, KRTAP3-2, KRTAP3-3, KRTAP4-11, KRTAP4-12, KRTAP4-2, KRTAP4-4, KRTAP4-5, KRTAP5-1, KRTAP5-7, KRTAP5-9, KRTAP6-1, KRTAP6-2, KRTAP9-2
25. KRTAP9-4, KRTAP9-8, KRTAP9-9, KRTCAP2, KRTCAP3, KSR1, KSR2, KTN1, KXD1, L1CAM, L7RT22, L7RTI5, LACRT, LAD1, LAG3, LAIR1, LAIR2, LALBA, LAMA1, LAMA2, LAMA3, LAMA4, LAMA5, LAMB1, LAMB2, LAMB3, LAMB4, LAMC1, LAMC2, LAMC3, LAMP1, LAMP2, LAMP3, LAMTOR1, LAMTOR2, LAMTOR3, LANCL1, LANCL2, LAPTM4A, LAPTM4B, LAPTM5, LARGE1, LARGE2, LARP1, LARP4, LARP4B, LARP6, LAS1L, LAT, LAT2
26. LAX1, LAYN, LBP, LBR, LCAT, LCE1A, LCE1D, LCE2B, LCE3C, LCE3D, LCE4A, LCK, LCLAT1, LCN1, LCN1P1, LCN2, LCP1, LCT, LDAF1, LDHA, LDHB, LDLR, LDLRAD1, LDLRAD3, LDLRAD4, LEFTY1, LEFTY2, LEG1, LEMD1, LEMD2, LEMD3, LEO1, LEP, LEPR, LEPROT, LEPROTL1, LETM1, LETM2, LETMD1, LFNG, LGALS1, LGALS3, LGALS3BP, LGALS8, LGALS9, LGI1, LGMN, LGR4, LGR5, LGR6
27. LHB, LHCGR, LHFPL1, LHFPL2, LHFPL3, LHFPL4, LHFPL5, LHX1, LIAT1, LIF, LIFR, LILRA1, LILRA3, LILRA4, LILRB1, LILRB2, LILRB3, LILRB4, LILRB5, LIM2, LIME1, LIMK1, LIMS1, LIMS2, LIN37, LIN54, LIN7A, LIN7B, LIN7C, LINC01600, LINGO1, LINGO2, LIPA, LIPC, LIPE, LIPF, LIPG, LIPH, LIPM, LITAF, LIX1, LLGL1, LMAN1, LMAN1L, LMAN2, LMAN2L, LMBR1, LMBR1L, LMBRD1, LMBRD2
28. LMF1, LMF2, LMLN, LMNA, LMNB1, LMNB2, LMOD1, LMTK2, LMTK3, LNPEP, LNPK, LONP1, LONP2, LOX, LOXHD1, LOXL1, LOXL2, LOXL3, LOXL4, LPA, LPAL2, LPAR1, LPAR2, LPAR3, LPAR4, LPAR6, LPCAT1, LPCAT2, LPCAT3, LPCAT4, LPGAT1, LPIN1, LPIN2, LPL, LPO, LPP, LPXN, LRAT, LRBA, LRFN1, LRFN2, LRFN3, LRFN4, LRG1, LRIF1, LRIG1, LRIG2, LRIG3, LRP1, LRP10
29. LRP11, LRP12, LRP1B, LRP2, LRP3, LRP4, LRP5, LRP6, LRP8, LRPPRC, LRRC1, LRRC15, LRRC24, LRRC25, LRRC26, LRRC3, LRRC32, LRRC34, LRRC37B, LRRC3B, LRRC4, LRRC40, LRRC41, LRRC4B, LRRC4C, LRRC57, LRRC59, LRRC7, LRRC8A, LRRC8B, LRRC8C, LRRC8D, LRRC8E, LRRK2, LRRN1, LRRN2, LRRN3, LRRN4, LRRN4CL, LRRTM1, LRRTM2, LRRTM3, LRRTM4, LRSAM1, LRTM1, LSAMP, LSG1, LSM4, LSMEM1, LSMEM2
30. LSP1, LSR, LSS, LST1, LTA, LTB, LTB4R, LTB4R2, LTBP1, LTBP2, LTBP3, LTBP4, LTBR, LTC4S, LTF, LTK, LUM, LUZP1, LVRN, LXN, LY6D, LY6E, LY6G6C, LY6G6D, LY6G6F, LY6H, LY86, LY9, LY96, LYG1, LYG2, LYN, LYNX1, LYPD1, LYPD2, LYPD3, LYPD4, LYPD5, LYPD6, LYPD6B, LYSMD3, LYVE1, LYZ, LYZL1, LYZL2, LYZL4, LZTS1, LZTS3, M0QYZ2, M0R0N4
31. M6PR, MACF1, MACO1, MADCAM1, MADD, MAEA, MAG, MAGED1, MAGED2, MAGEE1, MAGI1, MAGI2, MAGI3, MAGT1, MAJIN, MAL, MAL2, MALL, MALT1, MAMDC2, MAN1A1, MAN1A2, MAN1B1, MAN1C1, MAN2A1, MAN2A2, MAN2B1, MAN2B2, MANBAL, MANEA, MANEAL, MANF, MANSC1, MAOA, MAOB, MAP1LC3A, MAP1LC3B, MAP1LC3B2, MAP1LC3C, MAP2K1, MAP2K2, MAP2K3, MAP3K11, MAP3K12, MAP3K13, MAP3K7, MAP4K1, MAP4K2, MAP6, MAP7
32. MAP7D3, MAPK1, MAPK10, MAPK3, MAPK8IP1, MAPKAP1, MAPT, MARCHF1, MARCHF2, MARCHF3, MARCHF4, MARCHF5, MARCHF6, MARCHF7, MARCHF8, MARCHF9, MARCKS, MARCKSL1, MARCO, MARF1, MARK1, MARK2, MARK3, MARS1, MARVELD1, MARVELD2, MAS1, MASP1, MASP2, MAST1, MAST2, MATK, MATN1, MATN2, MATN3, MATN4, MATR3, MAVS, MBL2, MBOAT1, MBOAT2, MBOAT7, MBP, MBTPS1, MBTPS2, MC1R, MC2R, MC3R, MC4R, MC5R
33. MCAM, MCC, MCEMP1, MCF2, MCF2L, MCHR1, MCHR2, MCL1, MCM3, MCM4, MCM5, MCM7, MCOLN1, MCOLN2, MCOLN3, MCTP2, MCU, MCUB, MCUR1, MDC1, MDGA1, MDK, MDN1, MEAK7, MED1, MED12, MED13, MED14, MED15, MED16, MED17, MED25, MED28, MED4, MED6, MED9, MEGF10, MEGF11, MEGF6, MEGF8, MELK, MELTF, MEP1A, MEP1B, MEPE, MERTK, MEST, MET, METRN, METRNL
34. METTL23, METTL25B, MFAP1, MFAP2, MFAP3, MFAP4, MFAP5, MFF, MFGE8, MFN1, MFN2, MFNG, MFRP, MFSD1, MFSD10, MFSD11, MFSD12, MFSD13A, MFSD14A, MFSD14B, MFSD3, MFSD4A, MFSD4B, MFSD5, MFSD6, MFSD8, MFSD9, MGAM, MGARP, MGAT1, MGAT2, MGAT3, MGAT4A, MGAT4B, MGAT4C, MGAT5, MGAT5B, MGLL, MGMT, MGP, MGRN1, MGST1, MGST2, MGST3, MIA, MIA2, MIA3, MIB1, MICA, MICALL1
35. MICALL2, MICB, MICOS10, MICOS13, MICU1, MICU3, MID2, MIEF1, MIEF2, MIEN1, MIF, MIGA1, MIGA2, MILR1, MINAR1, MINDY2, MINK1, MINPP1, MIOS, MIP, MITD1, MKI67, MKRN2, MKS1, MLANA, MLC1, MLEC, MLF2, MLH1, MLIP, MLKL, MLN, MLNR, MLXIP, MMD, MMD2, MME, MMGT1, MMP1, MMP10, MMP11, MMP12, MMP13, MMP14, MMP15, MMP16, MMP17, MMP19, MMP2, MMP20
36. MMP23B, MMP24, MMP25, MMP26, MMP27, MMP28, MMP3, MMP7, MMP8, MMP9, MMRN1, MMRN2, MMS19, MOB4, MOG, MOGAT2, MOGAT3, MOGS, MOSPD1, MOSPD2, MOSPD3, MOXD1, MPC1, MPC2, MPDU1, MPDZ, MPEG1, MPHOSPH9, MPIG6B, MPL, MPO, MPP1, MPP2, MPP7, MPPE1, MPV17, MPV17L, MPV17L2, MPZ, MPZL1, MPZL2, MPZL3, MR1, MRAP, MRAP2, MRAS, MRC1, MRC2, MREG, MRGPRX1
37. MRGPRX2, MRGPRX3, MRRF, MRS2, MS4A1, MS4A12, MS4A13, MS4A14, MS4A2, MS4A3, MS4A4A, MS4A5, MS4A6A, MS4A6E, MS4A7, MSH2, MSH3, MSLN, MSMB, MSMO1, MSN, MSR1, MSRA, MST1, MST1R, MSTN, MSTO1, MT-ATP6, MT-ATP8, MT-CO1, MT-CO2, MT-CO3, MT-CYB, MT-ND1, MT-ND2, MT-ND3, MT-ND4, MT-ND4L, MT-ND5, MT-ND6, MT-RNR2, MT1B, MT1DP, MT1E, MT1F, MT1G, MT1H, MT1M, MT1X, MT2A
38. MTA2, MTARC1, MTARC2, MTCH1, MTCH2, MTCL1, MTCL2, MTCL3, MTDH, MTFP1, MTG1, MTG2, MTHFD1, MTHFD1L, MTHFD2L, MTM1, MTMR1, MTMR2, MTMR3, MTMR4, MTMR7, MTNAP1, MTNR1A, MTNR1B, MTOR, MTUS1, MTUS2, MTX1, MTX2, MTX3, MUC1, MUC12, MUC13, MUC15, MUC16, MUC2, MUC20, MUC5AC, MUC5B, MUC7, MUCL1, MUCL3, MUL1, MUSK, MVB12A, MVB12B, MVP, MX1, MXRA5, MXRA7
39. MXRA8, MYADM, MYADML2, MYBBP1A, MYCBP2, MYCBPAP, MYDGF, MYH14, MYH7B, MYH9, MYL6, MYLIP, MYO10, MYO18A, MYO19, MYO1C, MYO1G, MYO5A, MYO6, MYO9A, MYO9B, MYOC, MYOF, MYORG, MYOT, MYZAP, NAA10, NAA15, NAA60, NAALAD2, NAALADL2, NABP2, NAE1, NAGPA, NALCN, NAMPT, NAP1L1, NAPA, NAPB, NAPEPLD, NAPG, NAPRT, NAPSA, NAT10, NAT14, NAT8, NAT8L, NAV1, NAV2, NAV3
40. NAXE, NBAS, NBEA, NBEAL2, NBL1, NBR1, NCAM1, NCAM2, NCAN, NCAPD2, NCAPD3, NCAPG, NCAPG2, NCAPH, NCAPH2, NCDN, NCEH1, NCF1, NCF4, NCKAP1, NCKAP1L, NCKAP5, NCKAP5L, NCL, NCLN, NCOR1, NCOR2, NCR1, NCR2, NCR3, NCR3LG1, NCS1, NCSTN, NDC1, NDC80, NDE1, NDFIP1, NDFIP2, NDP, NDRG1, NDST1, NDST2, NDUFA1, NDUFA11, NDUFA12, NDUFA13, NDUFA2, NDUFA3, NDUFA4, NDUFA5
41. NDUFA6, NDUFA7, NDUFA8, NDUFAF3, NDUFAF4, NDUFAF5, NDUFAF6, NDUFB1, NDUFB10, NDUFB11, NDUFB2, NDUFB3, NDUFB4, NDUFB5, NDUFB6, NDUFB7, NDUFB8, NDUFB9, NDUFC2, NDUFS1, NDUFS2, NDUFS3, NDUFS4, NDUFS5, NDUFS6, NDUFV1, NDUFV2, NDUFV3, NECAB2, NECAP1, NECAP2, NECTIN1, NECTIN2, NECTIN3, NECTIN4, NEDD4, NEGR1, NELFCD, NELL1, NELL2, NEMP1, NEMP2, NENF, NEO1, NES, NETO1, NETO2, NEU1, NEU2, NEU3
42. NEU4, NEURL1, NF1, NF2, NFAM1, NFASC, NFE2L1, NFRKB, NFXL1, NGEF, NGF, NGFR, NGLY1, NHERF1, NHERF2, NHERF4, NHS, NHSL1, NHSL3, NIBAN1, NIBAN2, NID1, NID2, NINJ1, NINJ2, NINL, NIPA1, NIPA2, NIPAL3, NIPAL4, NIPSNAP2, NISCH, NKAIN4, NKD1, NKD2, NKG7, NKIRAS1, NKIRAS2, NKTR, NLGN1, NLGN2, NLGN3, NLGN4X, NLGN4Y, NLRP10, NLRP3, NLRP6, NLRX1, NMB, NMBR
43. NMD3, NME1, NME4, NMS, NMT1, NMT2, NMU, NMUR1, NMUR2, NNT, NOA1, NOC4L, NOD1, NOD2, NODAL, NOG, NOL3, NOL9, NOMO1, NOMO2, NOMO3, NONO, NOP14, NOP56, NOP58, NOS1, NOS3, NOSTRIN, NOTCH1, NOTCH2, NOTCH2NLA, NOTCH3, NOTCH4, NOX1, NOX3, NOX4, NOX5, NOXA1, NOXO1, NPAT, NPB, NPBWR1, NPBWR2, NPC1, NPC1L1, NPC2, NPDC1, NPFF, NPFFR1, NPFFR2
44. NPHP1, NPHP4, NPHS1, NPHS2, NPIPA1, NPIPB13, NPM1, NPNT, NPPA, NPPB, NPPC, NPR1, NPR2, NPR3, NPRL2, NPRL3, NPTN, NPTX1, NPTX2, NPTXR, NPVF, NPW, NPY, NPY1R, NPY2R, NPY4R, NPY5R, NR0B1, NR3C2, NRAC, NRAS, NRBP1, NRCAM, NRG1, NRG2, NRG3, NRG4, NRM, NRN1, NRN1L, NRP1, NRP2, NRROS, NRSN1, NRSN2, NRTN, NRXN1, NRXN2, NRXN3, NSDHL
45. NSG1, NSG2, NSMF, NT5E, NTF3, NTF4, NTM, NTN1, NTN3, NTN4, NTNG1, NTNG2, NTPCR, NTRK1, NTRK2, NTRK3, NTS, NTSR1, NUCB1, NUCB2, NUF2, NUFIP2, NUMA1, NUMB, NUP107, NUP133, NUP153, NUP155, NUP188, NUP205, NUP210, NUP210L, NUP35, NUP42, NUP50, NUP54, NUP58, NUP85, NUP93, NUP98, NUS1, NUTF2, NVL, NXNL1, NXPE2, NXPE3, NXPE4, NXPH2, NXPH3, NXPH4
46. NYNRIN, NYX, O14596, O60595, O75579, O95680, O95973, OAS2, OASL, OBI1, OBP2A, OBP2B, OBSCN, OBSL1, OC90, OCA2, OCIAD1, OCLN, OCRL, ODAM, ODF4, ODR4, OFD1, OGA, OGFOD3, OGFR, OGFRL1, OGN, OGT, OIT3, OLA1, OLFM1, OLFM2, OLFM3, OLFM4, OLFML2A, OLFML3, OLR1, OMA1, OMD, OMG, OPA1, OPALIN, OPCML, OPN1LW, OPN1MW, OPN3, OPN4, OPRD1, OPRK1
47. OPRL1, OPRM1, OPRPN, OPTC, OR10AG1, OR10G3, OR10G4, OR10H3, OR10J1, OR14I1, OR1B1, OR1D2, OR1D4, OR1E2, OR1G1, OR2AG1, OR2F2, OR2K2, OR2L13, OR2S2, OR2T35, OR2T6, OR2W1, OR2W3, OR3A1, OR3A2, OR4D6, OR4K3, OR4S2, OR4X1, OR51E2, OR52W1, OR5F1, OR5H6, OR5T1, OR6B3, OR6C70, OR6T1, OR7A17, OR7A5, OR7C2, OR7D4, OR7G3, OR8D2, OR8D4, OR8H2, ORAI1, ORAI2, ORAI3, ORC2
48. ORC6, ORM1, ORM2, ORMDL1, ORMDL2, ORMDL3, OSBP, OSBP2, OSBPL11, OSBPL3, OSBPL5, OSBPL6, OSBPL8, OSBPL9, OSCAR, OSCP1, OSM, OSMR, OST4, OSTC, OSTM1, OTOF, OTOG, OTOP2, OTOP3, OTOR, OTOS, OVGP1, OXA1L, OXER1, OXT, OXTR, P0DOX8, P2RX1, P2RX2, P2RX3, P2RX4, P2RX5, P2RX6, P2RX7, P2RY1, P2RY11, P2RY12, P2RY13, P2RY14, P2RY2, P2RY4, P2RY6, P2RY8, P3H1
49. P3H2, P4HA1, P4HB, P4HTM, PA2G4, PABPC1, PACC1, PACSIN1, PACSIN2, PACSIN3, PAEP, PAF1, PAFAH1B1, PAFAH1B3, PAG1, PAICS, PAK1, PAK2, PALM, PALM2AKAP2, PALM3, PALMD, PALS1, PALS2, PAM, PAM16, PANX1, PANX2, PAPLN, PAPOLG, PAPPA, PAPPA2, PAQR3, PAQR4, PAQR5, PAQR6, PAQR7, PAQR8, PARD3, PARD3B, PARD6A, PARD6B, PARD6G, PARK7, PARL, PARM1, PARP1, PARP14, PARP16, PARP4
50. PARP9, PARVA, PARVB, PARVG, PATE1, PATJ, PAWR, PCBP1, PCBP2, PCDH1, PCDH10, PCDH11X, PCDH11Y, PCDH12, PCDH15, PCDH17, PCDH18, PCDH19, PCDH20, PCDH7, PCDH8, PCDH9, PCDHA1, PCDHA10, PCDHA11, PCDHA12, PCDHA13, PCDHA2, PCDHA3, PCDHA4, PCDHA5, PCDHA6, PCDHA7, PCDHA8, PCDHA9, PCDHAC1, PCDHAC2, PCDHB10, PCDHB11, PCDHB12, PCDHB13, PCDHB14, PCDHB15, PCDHB16, PCDHB2, PCDHB3, PCDHB5, PCDHB6, PCDHB7, PCDHB8
51. PCDHGA11, PCDHGA12, PCDHGA3, PCDHGA4, PCDHGA5, PCDHGA7, PCDHGA8, PCDHGA9, PCDHGB1, PCDHGB2, PCDHGB3, PCDHGB4, PCDHGB5, PCDHGC3, PCDHGC4, PCDHGC5, PCED1B, PCIF1, PCLO, PCM1, PCMTD1, PCNT, PCNX1, PCNX2, PCNX3, PCNX4, PCOLCE, PCOLCE2, PCOTH, PCSK1, PCSK1N, PCSK2, PCSK4, PCSK5, PCSK6, PCSK7, PCSK9, PCYOX1, PCYOX1L, PCYT1A, PDCD1, PDCD10, PDCD1LG2, PDCD2, PDCD2L, PDCD6, PDCD6IP, PDE10A, PDE2A, PDE3A
52. PDE3B, PDE4A, PDE4B, PDE4D, PDE6A, PDE6B, PDE6D, PDE9A, PDGFA, PDGFB, PDGFC, PDGFD, PDGFRA, PDGFRB, PDIA3, PDIA4, PDIA6, PDLIM4, PDLIM5, PDPK1, PDPN, PDXP, PDYN, PDZD2, PDZD8, PDZK1, PDZK1IP1, PEAR1, PECAM1, PEDS1, PEF1, PELP1, PEMT, PENK, PERP, PES1, PEX1, PEX10, PEX11A, PEX11B, PEX11G, PEX12, PEX13, PEX14, PEX16, PEX19, PEX2, PEX26, PEX3, PEX5
53. PEX5L, PEX6, PF4, PF4V1, PFKL, PFKP, PFN1, PGA4, PGAM1, PGAM5, PGAP1, PGAP2, PGAP3, PGAP4, PGAP6, PGBD1, PGC, PGF, PGK1, PGLYRP1, PGLYRP3, PGPEP1, PGR, PGRMC1, PGRMC2, PHACTR2, PHB1, PHB2, PHETA1, PHEX, PHF12, PHKA1, PHKA2, PHKB, PHLDA2, PHLDA3, PHLDB2, PHLPP1, PHLPP2, PHOSPHO1, PHRF1, PI16, PI3, PI4K2A, PI4K2B, PI4KA, PI4KB, PIANP, PIBF1, PICALM
54. PICK1, PIEZO1, PIGA, PIGB, PIGC, PIGF, PIGG, PIGK, PIGL, PIGM, PIGN, PIGO, PIGP, PIGQ, PIGR, PIGS, PIGT, PIGU, PIGV, PIGW, PIGX, PIGY, PIK3AP1, PIK3C2A, PIK3C2B, PIK3C3, PIK3CD, PIK3CG, PIK3IP1, PIK3R1, PIK3R4, PIK3R5, PIK3R6, PIKFYVE, PILRA, PILRB, PIM1, PINK1, PIP, PIP4K2A, PIP4K2B, PIP4K2C, PIP4P1, PIP4P2, PIP5K1A, PIP5K1B, PIP5K1C, PIP5KL1, PISD, PITPNM1
55. PITPNM2, PITPNM3, PJA2, PKD1, PKD1L1-AS1, PKD1L2, PKD1L3, PKD2, PKD2L1, PKD2L2, PKDCC, PKDREJ, PKHD1, PKM, PKMYT1, PKN1, PKN2, PKNOX2, PKP4, PLA1A, PLA2G10, PLA2G12A, PLA2G12B, PLA2G15, PLA2G1B, PLA2G2A, PLA2G2D, PLA2G2E, PLA2G3, PLA2G4B, PLA2G4C, PLA2G4D, PLA2G4E, PLA2G4F, PLA2G5, PLA2G6, PLA2G7, PLA2R1, PLAAT1, PLAAT2, PLAAT3, PLAAT4, PLAT, PLAU, PLAUR, PLB1, PLBD1, PLCB1, PLCB3, PLCD3
56. PLCD4, PLCE1, PLCH1, PLD1, PLD2, PLD3, PLD6, PLEC, PLEK, PLEK2, PLEKHA1, PLEKHA2, PLEKHA3, PLEKHA4, PLEKHA5, PLEKHA8, PLEKHB1, PLEKHB2, PLEKHF2, PLEKHG3, PLEKHG5, PLEKHH2, PLEKHM1, PLEKHN1, PLEKHO1, PLG, PLGRKT, PLIN2, PLIN3, PLIN4, PLLP, PLN, PLOD1, PLOD2, PLOD3, PLP1, PLP2, PLPP1, PLPP2, PLPP3, PLPP4, PLPP5, PLPP6, PLPPR1, PLPPR2, PLPPR3, PLPPR4, PLSCR1, PLSCR2, PLSCR3
57. PLSCR4, PLTP, PLVAP, PLXDC1, PLXDC2, PLXNA1, PLXNA2, PLXNA3, PLXNA4, PLXNB1, PLXNB2, PLXNB3, PLXNC1, PLXND1, PMCH, PMEL, PMEPA1, PML, PMP22, PMPCA, PMVK, PNKD, PNKP, PNLDC1, PNLIP, PNLIPRP1, PNLIPRP2, PNN, PNOC, PNPLA1, PNPLA2, PNPLA3, PNPLA4, PNPLA5, PNPLA6, PNPLA7, PNPLA8, PNPT1, PODN, PODXL, PODXL2, POFUT1, POLD1, POLR2B, POLR2M, POLR3A, POM121, POM121C, POMC, POMGNT1
58. POMGNT2, POMK, POMP, POMT1, POMT2, POMZP3, PON1, PON2, PON3, POPDC1, POPDC2, POPDC3, POR, PORCN, POSTN, POTED, POU4F2, PPBP, PPIA, PPIB, PPIF, PPIP5K1, PPIP5K2, PPL, PPM1A, PPM1B, PPM1G, PPM1L, PPOX, PPP1R13L, PPP1R14C, PPP1R15A, PPP1R15B, PPP1R16A, PPP1R16B, PPP1R21, PPP1R3A, PPP1R3B, PPP1R3C, PPP1R3F, PPP1R9B, PPP2CA, PPP2R1A, PPP2R2B, PPP3CA, PPP3R1, PPP4R2, PPP5C, PPT1, PPY
59. PRADC1, PRAF2, PRAM1, PRAME, PRB1, PRDM7, PRDM9, PRDX1, PRDX6, PREB, PRELP, PREP, PREX1, PRF1, PRG2, PRG3, PRG4, PRH2, PRICKLE1, PRICKLE2, PRICKLE3, PRIM1, PRIMA1, PRKACA, PRKACB, PRKACG, PRKAG1, PRKAR1A, PRKAR1B, PRKAR2A, PRKAR2B, PRKCA, PRKCB, PRKCD, PRKCE, PRKCG, PRKCI, PRKCQ, PRKCZ, PRKD1, PRKD2, PRKD3, PRKDC, PRKG2, PRKN, PRKRA, PRL, PRLH, PRLHR, PRLR
60. PRMT8, PRND, PRNP, PROC, PROCA1, PROCR, PROK2, PROKR2, PROM1, PROM2, PROS1, PROSER1, PROZ, PRPF19, PRPF40A, PRPF6, PRPF8, PRPH, PRPH2, PRR11, PRR12, PRR20A, PRR20B, PRR20C, PRR20D, PRR20E, PRR23B, PRR36, PRR4, PRR5L, PRR7, PRRC1, PRRC2A, PRRC2C, PRRG1, PRRG2, PRRG3, PRRG4, PRRT2, PRRT3, PRRT4, PRSS1, PRSS12, PRSS2, PRSS21, PRSS22, PRSS23, PRSS3, PRSS33, PRSS35
61. PRSS3P2, PRSS42P, PRSS45P, PRSS48, PRSS50, PRSS8, PRTG, PRTN3, PRX, PSAP, PSCA, PSD, PSD2, PSD3, PSD4, PSEN1, PSEN2, PSENEN, PSG1, PSG11, PSG2, PSG3, PSG4, PSG5, PSG6, PSG8, PSG9, PSKH1, PSMA3, PSMB2, PSMB8, PSMC1, PSMC2, PSMC3, PSMC4, PSMC5, PSMC6, PSMD1, PSMD11, PSMD12, PSMD13, PSMD2, PSMD3, PSMD7, PSME2, PSME3, PSMF1, PSORS1C2, PSPN, PSTPIP1
62. PSTPIP2, PTAFR, PTBP1, PTCH1, PTCH2, PTCRA, PTDSS1, PTDSS2, PTGDR, PTGDR2, PTGDS, PTGER1, PTGER2, PTGER3, PTGER4, PTGES, PTGES2, PTGFR, PTGFRN, PTGIR, PTGIS, PTGS1, PTGS2, PTH, PTH1R, PTH2R, PTHLH, PTK2, PTK2B, PTK6, PTK7, PTN, PTOV1, PTP4A1, PTP4A2, PTP4A3, PTPMT1, PTPN1, PTPN2, PTPN3, PTPN4, PTPN5, PTPN6, PTPRA, PTPRB, PTPRC, PTPRCAP, PTPRD, PTPRE, PTPRF

Category: extracellular (part 2 of 3)